Reaction: 3'-phosphoadenylyl-sulfate:glycolithocholate sulfotransferase
KEGG reaction R07287

[Equation]
3'-Phosphoadenylyl sulfate + Glycolithocholate <=> Adenosine 3',5'-bisphosphate + Sulfoglycolithocholate

[Compounds]
3'-Phosphoadenylyl sulfate (C00053, C10H15N5O13P2S)
Adenosine 3',5'-bisphosphate (C00054, C10H15N5O10P2)
Sulfoglycolithocholate (C11301, C26H42NO7S)
Glycolithocholate (C15557, C26H43NO4)

[Substrate-product pairs]
3'-Phosphoadenylyl sulfate / Adenosine 3',5'-bisphosphate (RC00007)
Sulfoglycolithocholate / Glycolithocholate (RC00231)

[Enzymes]
bile-salt sulfotransferase (EC 2.8.2.14)

[Cross-references]
RHEA: 10911
